MNXR196577: 2,2',3-trihydroxy-3'-methoxy-5,5'-dicarboxybiphenyl:oxygen 1,2-oxidoreductase (decyclizing)

Reaction: 4-[2-(5-Carboxy-2-hydroxy-3-methoxyphenyl)-2-oxoethylidene]-2-hydroxy-2-pentenedioate (MNXM1371283) + H(+) (MNXM1) = 2,2',3-trihydroxy-3'-methoxy-5,5'-dicarboxybiphenyl (MNXM6662) + O2 (MNXM735438)
Mass and charge balanced.
Compounds:
- 4-[2-(5-Carboxy-2-hydroxy-3-methoxyphenyl)-2-oxoethylidene]-2-hydroxy-2-pentenedioate (MNXM1371283; seedM:cpd19614), C15H9O10, charge -3, SMILES COC1=CC(C(=O)[O-])=CC(C(=O)CC(=CC(=O)C(=O)[O-])C(=O)[O-])=C1O
- H(+) (MNXM1; mnx:PROTON), H, charge 1, SMILES [H+]
- 2,2',3-trihydroxy-3'-methoxy-5,5'-dicarboxybiphenyl (MNXM6662; chebi:141402), C15H10O8, charge -2, SMILES COC1=CC(C(=O)[O-])=CC(C2=C(O)C(O)=CC(C(=O)[O-])=C2)=C1O
- O2 (MNXM735438; chebi:15379), O2, charge 0, SMILES O=O

The same reaction in each source database:
- ModelSEED rxn16136 (2,2',3-trihydroxy-3'-methoxy-5,5'-dicarboxybiphenyl:oxygen 1,2-oxidoreductase (decyclizing); 2,2',3-trihydroxy-3'-methoxy-5,5'-dicarboxybiphenyl dioxygenase; R09276): O2 + 2,2',3-Trihydroxy-3'-methoxy-5,5'-dicarboxybiphenyl = H+ + 4-[2-(5-Carboxy-2-hydroxy-3-methoxyphenyl)-2-oxoethylidene]-2-hydroxy-2-pentenedioate
